Sall4 (MGI:MGI:2139360)
Organism: Mus musculus
Type: Gene Ontology causal activity model

Annotated activities:
- Sall4 acts causally upstream of or within tissue development (results in development of primitive endoderm) [mutant phenotype: PMID 17060609]
- Sall4 acts causally upstream of or within neural tube closure [genetic interaction: PMID 16790473]
- Sall4 acts causally upstream of or within neural tube development (results in development of neural ectoderm) [genetic interaction: PMID 18818376]
- Sall4 acts causally upstream of or within stem cell population maintenance (acts on population of epiblast cell) [mutant phenotype: PMID 20720539]
- Sall4 acts causally upstream of or within positive regulation of transcription by RNA polymerase II [direct assay: PMID 16380715]
- Sall4 acts causally upstream of or within embryonic limb morphogenesis [mutant phenotype: PMID 16380715]
- Sall4 acts causally upstream of or within inner cell mass cell proliferation [mutant phenotype: PMID 16790473]
- Sall4 acts causally upstream of or within ventricular septum development [genetic interaction: PMID 16790473]
- Sall4 acts causally upstream of or within tissue development (results in development of extraembryonic endoderm) [mutant phenotype: PMID 17060609]
- Sall4 acts causally upstream of or within in utero embryonic development [mutant phenotype: PMID 17060609]
- Sall4 acts causally upstream of or within heart development (results in development of heart) [mutant phenotype: PMID 16380715]
- Sall4 acts causally upstream of or within negative regulation of transcription by RNA polymerase II [genetic interaction: PMID 16380715]
- Sall4 has protein binding; input Tbx4 [physical interaction: PMID 16380715]
- Sall4 has protein binding; input Tbx5 [physical interaction: PMID 16380715]
- Sall4 has protein binding; input Hdac1 [physical interaction: PMID 19796622]
Other statements:
- Sall4 (located in heterochromatin) [direct assay: PMID 17295837]
- Sall4 (located in nucleus) [direct assay: PMID 19796622]
- Sall4 (part of protein-containing complex) [direct assay: PMID 19796622]
- Sall4 (part of transcription regulator complex) [curator inference: PMID 16380715]